Binding to estrogen receptor (ER)-α in immune cells
Key event 1710, AOP-Wiki

Level of organisation: Molecular
Organ: immune system
Downstream events: Induction of GATA3 expression
Taxa (evidence): Homo sapiens (high), Mus musculus (high)
Life stages: All life stages (high)
Sex: Mixed

Part of:
- Binding to estrogen receptor (ER)-α in immune cells leading to exacerbation of systemic lupus erythematosus (SLE) (AOP 314, as molecular initiating event)

How it works:
ERα is expressed in all vertebrates (Eick GN. 2011). ERα was discovered in the late 1960s and was cloned and characterized in 1985 (Melissa C. 2011). ERα is expressed in a variety of immunocompetent cells, including thymocytes, CD4+ (Th1, Th2, Th17, and Tregs) and CD8+ cells and macrophages (Melissa C. 2011, Salem ML. 2004, Robinson DP. 2014). One study examined ERα expression in resting and activated PBMC subsets and found that ERα was expressed at higher levels in thymocytes, CD4+ T cells than B cells (Melissa C. 2011). ERα is a nuclear hormone transcription factor that classically binds with ligand (stressors), further stabilizing dimers that subsequently bind estrogen response elements (ERE) or non-ERE to transactivate or suppress specific target genes (Parker MG. 1993, Goldstein RA. 1993, Sasson S. 1991, Brandt ME. 1997, Carolyn MK. 2001).

How it is measured or detected:
The binding affinities of E2 and BPA for ERα can be confirmed by radio receptor assay, and its dimer dissociation is measured using size exclusion chromatography (Brandt ME. 1997, Takayanagi S. 2006, OECD TG440 [in vivo] and TG455 [in vitro]). While the binding affinities of PPT for ERα was determined by competitive radiometric binding assays by chemiluminescence (Kraichely DM. 2000, Carlson KE. 1997).

Taxonomic applicability:
Since ERα expresses in the cells of a vast variety of (vertebrate) species (Maria B. 2015) and there is common functionality in the immune systems of at least humans and mice, this AOP might be applicable to many mammal species, including humans and rodents. The estrogen receptors are composed of several domains important for hormone binding, DNA binding, dimer formation, and activation of transcription (Green S. 1986, Kumar V. 1986, Warnmark A. 2003). Interspecies sequence identities for the entire ERα are 88.5% (human-mouse), 87.5% (human-rat), and 97.5% (mouse-rat). For the ligand binding domain (ERα-LBD) alone, the interspecies sequence identities are 95.5% (human-mouse), 95.1% (human-rat), and 99.2% (mouse-rat) (White R. 1987).
ERα is widely expressed in most tissue types including most immune cells in males and females (Couse JF. 1997, Chelsea C. 2017). The ERs’ expression patterns and functions vary in a receptor subtype, cell- and tissue-specific manner. In the adult human, large-scale sequencing approaches show that ERα mRNA is detected in numerous human tissues, with the highest levels in the uterus, liver, ovary, muscle, mammary gland, pituitary gland, adrenal gland, spleen and heart, and at lower levels in the prostate, testis, adipose tissue, thyroid gland, lymph nodes and spleen (Fagerberg L. 2014, Sayers EW. 2012) (www.ncbi.nlm.nih.gov/UniGene).
Estrogen level is higher in women than men. Ordinary estrogen levels in women are 20-30 pg/mL during diestrus, 100-200 pg/mL during estrus, and 5000-10000 pg/mL during pregnancy (Offner H. 2000). Therefore, the influence of ligand binding to ERα in immune cells is expressed more strong in women than men, especially high estrogen level period.

References:
- Eick GN, Thornton JW. Evolution of steroid receptors from an estrogen-sensitive ancestral receptor. Molecular and cellular endocrinology. 2011; 334: 31-38.
- Melissa, C. and Gary, G (2011). Estrogen Receptors in Immunity and Autoimmunity. Clinical Reviews in Allergy & Immunology 40:66-73.
- Salem ML. (2004). Estrogen, a double-edged sword: modulation of Th1- and Th2-mediated inflammations by differential regulation of Th1/Th2 cytokine production. Current Drug Targets - Inflammation & Allergy 3(1): 97-104.
- Robinson DP, Hall, O. J., Nilles, T. L., Bream, J.H. and Klein, S.L. (2014). 17β-estradiol protects females against influenza by recruiting neutrophils and increasing virus-specific CD8 T cell responses in the lungs. Journal of Virology 88 (9): 4711-4720.
- Parker MG, Arbuckle N, Dauvois S, Danielian P, White R. Structure and function of the estrogen receptor. Ann N Y Acad Sci. 1993. 684:119-26.
- Goldstein RA, Katzenellenbogen JA, Wolynes PG, et al. Three-dimensional model for the hormone binding domains of steroid receptors. Proc Natl Acad Sci. 1993;90 (21):9949-53.
- Sasson S. Equilibrium binding analysis of estrogen agonists and antagonists: relation to the activation of the estrogen receptor. Pathol Biol (Paris). 1991;39(1):59-69.
- Brandt ME, Vickery LE. Cooperativity and dimerization of recombinant human estrogen receptor hormone-binding domain. J Biol Chem. 1997;272(8):4843-9.
- Carolyn MK. Estrogen receptor interaction with estrogen response elements. Nucleic Acids Res. 2001 Jul 15; 29(14): 2905-2919.
- Takayanagi, S. Tokunaga, T., et al. (2006). Endocrine disruptor bisphenol A strongly binds to human estrogen-related receptor γ (ERRγ) with high constitutive activity. Toxicology Letters, 167 (2):95-105.
- OECD Guideline for the Testing of Chemicals [Test No. 440: Uterotrophic Bioassay in Rodents]
- OECD Guideline for the Testing of Chemicals [Test No. 455: Performance-Based Test Guideline for Stably Transfected Transactivation In Vitro Assays to Detect Estrogen Receptor Agonists and Antagonists]
- Kraichely, DM. Sun, J. Katzenellenbogen, JA. Katzenellenbogen, BS. (2000). Conformational changes and coactivator recruitment by novel ligands for estrogen receptor-α and estrogen receptor-β: correlations with biological character and distinct differences among SRC coactivator family members. Endocrinology, 141 (10):3534–3545.
- Carlson, KE. Choli, I. Gee, A. Katzenellenbogen, BS. Katzenellenbogen, JA. (1997) Altered Ligand Binding Properties and Enhanced Stability of a Constitutively Active Estrogen Receptor:  Evidence That an Open Pocket Conformation Is Required for Ligand Interaction. Biochemistry, 36:14897-14905.
- Maria, B., Ruixin, H., Chin-Yo, L., Cecilia, W., Jan-Ake, G. (2015). Estrogen receptor signaling during vertebrate development. Biochim Biophys Acta 1849: 142-151.
- Green S, Walter P, Chambon P, et al. Human oestrogen receptor cDNA: sequence, expression and homology to v-erb-A. Nature. 1986; 320:134-139.
- Kumar V, Green S, Chambon P, et al. Localisation of the oestradiol-binding and putative DNA-binding domains of the human oestrogen receptor. The EMBO journal. 1986; 5: 2231-2236.
- Warnmark A, Treuter E, Gustafsson JA, et al. Activation functions 1 and 2 of nuclear receptors: molecular strategies for transcriptional activation. Molecular endocrinology (Baltimore, Md). 2003; 17:1901-1909.
- White, R., Lees, JA., Needham, M., Ham, J. and Parker, M. (1987). Structural Organization and Expression of the Mouse Estrogen Receptor. Molecular Endocrinology 1 (10): 735-744.
- Couse JF, Lindzey J, Grandien K, Gustafsson JA, Korach KS. (1997) Tissue distribution and quantitative analysis of estrogen receptor-alpha (ERalpha) and estrogen receptor-beta (ERbeta) messenger ribonucleic acid in the wild-type and ERalphaknockout mouse. Endocrinology 138(11):4613-4621.
- Fagerberg L, Hallstrom BM, Edlund K, et al. Analysis of the human tissue- specific expression by genome-wide integration of transcriptomics and antibody-based proteomics. Molecular & cellular proteomics. 2014; 13:397-406.
- Sayers EW, Barrett T, Federhen S, et al. Database resources of the National Center for Biotechnology Information. Nucleic acids research. 2012; 40: D13-25.
- Offner H, Adlard K, Zamora A, Vandenbark AA. Estrogen potentiates treatment with T-cell receptor protein of female mice with experimental encephalomyelitis. J Clin Invest. 2000;105(10):1465-72.
- Monroe DG, Secreto FJ, Subramaniam M, Getz BJ, Khosla S, Spelsberg TC. Estrogen receptor alpha and beta heterodimers exert unique effects on estrogen- and tamoxifen-dependent gene expression in human U2OS osteosarcoma cells. Molecular endocrinology (Baltimore, Md). 2005; 19:1555–1568.
- Papoutsi Z, Zhao C, Putnik M, Gustafsson JA, Dahlman-Wright K. Binding of estrogen receptor alpha/beta heterodimers to chromatin in MCF-7 cells. J Mol Endocrinol. 2009; 43:65-72.
- Okasha SA, Ryu S, Do Y, McKallip RJ, Nagarkatti M, Nagarkatti PS. Evidence for estradiol-induced apoptosis and dysregulated T cell maturation in the thymus. Toxicology. 2001, 163 (1):49-62.
- Takayanagi S, Tokunaga T, Liu X, Okada H, Matsushima A, Shimohigashi Y. Endocrine disruptor bisphenol A strongly binds to human estrogen-related receptor γ (ERRγ) with high constitutive activity. Toxicology Letters, 2006, 167 (2):95-105.
- Krishnan, AV., Stathis, P., Permuth, S. F., Tokes, L. and Feldman, D. (1993). Bisphenol-A: an estrogenic substance is released from polycarbonate flasks during autoclaving. Endocrinology 132; 2279-2286.
- Li, J., McMurray, RW. (2006). Effects of estrogen receptor subtype-selective agonists on immune functions in ovariectomized mice. International Immunopharmacology, 6 (9):1413-1423.